Text mining of the figure suggests these Homo sapiens genes: IFNG, IL2, IL6, JAK1, JAK3, TYK2, JAK2

Caption: The JAK-STAT signalling pathway. Many cytokines important in the pathogenesis of inflammatory bowel disease [IBD] signal via the JAK-STAT pathway. Cytokine signalling induces phosphorylation of JAKs, which phosphorylate STAT proteins. STAT proteins form homo- or heterodimers and migrate into the nucleus where they activate transcription of inflammatory cytokines. JAK inhibitors are new therapeutic agents currently being investigated in clinical trials in IBD. First-generation JAK inhibitors [e.g. tofacitinib] target multiple JAKs, whereas second-generation JAK inhibitors [e.g. filgotinib] selectively target one JAK.
Paper: The Future of Janus Kinase Inhibitors in Inflammatory Bowel Disease. L.C.S. De Vries, et al. J Crohns Colitis. 2017 Jul;11(7):885-893. PMC5881740, Figure 1
Pathway figure: JAK-STAT signalling pathway
